MNXR193807: reaction in the MetaNetX namespace

Reaction: GDP-6-deoxy-D-manno-heptose (MNXM1100444) + N-acetyl-alpha-D-glucosaminyl-di-trans,octa-cis-undecaprenyl diphosphate (MNXM1363754) = GDP (MNXM1103285) + beta-6DManHep-(1->3)-alpha-D-GlcNAc-PP-undecaprenol (MNXM1132848) + 3 H(+) (MNXM1)
Mass and charge balanced.
EC numbers: 2.4.1

The same reaction in each source database:
- MetaCyc RXN-22305: GDP-6-deoxy-alpha-D-manno-heptose + alpha-D-GlcNAc-PP-Und => beta-6DManHep-(1->3)-alpha-D-GlcNAc-PP-undecaprenol + GDP + H+
